MNXR149716: xanthoxin:NAD+ oxidoreductase

Reaction: NADH (MNXM10) + 2-cis-(+)-abscisic aldehyde (MNXM1998) + H(+) (MNXM1) = 2-cis,4-trans-xanthoxin (MNXM726697) + NAD(+) (MNXM8)
Mass and charge balanced.
EC numbers: 1.1.1.288 (xanthoxin dehydrogenase)

The same reaction in each source database:
- KEGG R06954 (xanthoxin:NAD+ oxidoreductase): Xanthoxin + NAD+ <=> Abscisic aldehyde + NADH + H+
- MetaCyc 1.1.1.288-RXN: 2-cis,4-trans-xanthoxin + NAD+ => (+)-cis-abscisic aldehyde + NADH + H+
- Rhea 12548: 2-cis,4-trans-xanthoxin + NAD(+) = 2-cis-(+)-abscisic aldehyde + NADH + H(+)
- SABIO-RK 9218: NAD+ + Xanthoxin = NADH + H+ + Abscisic aldehyde
- ModelSEED rxn04763 (xanthoxin:NAD+ oxidoreductase; ABA2; R06954; xanthoxin dehydrogenase; xanthoxin oxidase): NAD + Xanthoxin = NADH + H+ + Abscisic aldehyde
